Evolution of Two-Component Signal Transduction Systems
The Evolution of Two-Component Signal Transduction Systems. Emily J. Capra, et al. Annu Rev Microbiol. ;66:325-347. PMC4097194, Figure 5

(a) Schematic of major steps in the insulation of two pathways following a duplication event. The duplication of an ancestral pathway initially produces two identical pathways that cross-talk at the level of phosphotransfer. Through the accumulation of mutations in specificity-determining residues, the two pathways can become insulated. A similar process must occur, but is not shown, at the levels of kinase and regulator homodimerization. (b) Phosphotransfer specificity of EnvZ, RstB, and various RstB mutants. Each kinase was autophosphorylated and tested for transfer to each of three response regulators, RstA, OmpR, and CpxR. Data are from (). The wild-type RstB is shown at far left. The phosphotransfer specificity can be converted to that of EnvZ, shown at far right, by mutating three of its six specificity- determining residues to match those found in EnvZ (the other three sites are already identical between EnvZ and RstB; see ). This triple mutant of RstB as well as each single and double mutant intermediate are labeled based on the identity of the three specificity residues with blue text indicating identity with the wild-type RstB and red indicating identity with the wild-type EnvZ. Notably, some intermediates do not phosphorylate any of the regulators whereas some phosphorylate all three. (c) Schematic summarizing the distribution of histidine kinases in the sequence space defined by their specificity-determining residues. Each sphere represents the set of response regulators that a given kinase phosphorylates. With the exception of NarQ and NarX, these spheres are presented as non-overlapping to reflect the minimal cross-talk between pathways. The relative positions of spheres is based on the ability of individual kinases to phosphorylate the cognate response regulators of other kinases after extended times in vitro (; ). Positions are approximate and the diagram is only intended to convey a general sense of how kinases are distributed in sequence space. Spheres are colored according to the subfamily of each kinase’s response regulator: red, CheY/receiver domain only; pink, OmpR/winged helix-turn-helix; green, NtrC/AAA+ and FIS domains; blue, NarL/GerE helix-turn-helix; brown, LytR. Spheres with dashed outlines indicate kinases for which no data existed to infer relative positions. Note, hybrid histidine kinases are excluded.

Candidate Homo sapiens genes, from OCR of the figure and alias matching: NEGR1, TLR4, TLR5, TLR10, TLR2, TLR3, TYR, TLR8, TLR7, TLR1, TLR6, TLR9
